OXP1 (SGD:S000001698)
Organism: Saccharomyces cerevisiae S288C
Type: Gene Ontology causal activity model

Annotated activities:
- OXP1 has 5-oxoprolinase (ATP-hydrolyzing) activity [direct assay: PMID 20402795]
- OXP1 acts in glutathione metabolic process [mutant phenotype: PMID 20349993]
Other statements:
- 5-oxoprolinase (ATP-hydrolyzing) activity
- OXP1 (located in cytoplasm) [high throughput direct assay: PMID 14562095]